2-octaprenylphenol hydroxylase (ubiI, UniProt P25535)

Organism: Escherichia coli K-12
EC: 1.14.13.-

Function
FAD-dependent monooxygenase required for the aerobic hydroxylation of 2-octaprenylphenol to 2-octaprenyl-6-hydroxy-phenol, the first hydroxylation step in coenzyme Q (ubiquinone) biosynthesis.

Reactions catalysed
2-Octaprenylphenol + Hydrogen Ion + NADPH + Oxygen => NADP + Water + 2-Octaprenyl-6-hydroxyphenol